Organism: Homo sapiens
Category: Protein Pathway / Immunological; Gene Regulatory; Cytokine Signaling; Cytoskeletal Signaling; Kinase Signaling; Cellular Response

## Summary
Lysophosphatidic acid (LPA) is a water-soluble phospholipid derivative and a potent signalling molecule that binds to six known lysophosphatidic acid receptors (LPARs), named LPA1-LPA6. All six receptors belong to the G protein-coupled receptor (GPCR) superfamily which initiates intracellular signalling cascades via four G protein classes differentiated by their α subunit type: Gαs, Gαi/o, Gαq/11, Gα12/13. GPCRs mediate a wide range of biological processes, including cell survival, proliferation, migration, and differentiation, vascular regulation, and cytokine release. Due to LPA's physiological importance, abnormal LPA signalling likely contributes to the pathophysiology of many diseases. LPA biosynthesis proceeds through two major pathways: (1) the conversion of lysophospholipids (e.g. LPC, LPE, LPS) into LPA via autotaxin (ATX/Enpp2) and (2) the conversion of phosphatidic acid (PA) into LPA via phospholipase A1 or A2 (PLA1/PLA2). The binding of LPA to an LPAR allosterically activates the heterotrimeric G protein by exchanging GDP for GTP at the G protein's alpha subunit. This results in the dissociation of a Gα-GTP monomer and a Gβγ dimer from the receptor which allows both complexes to begin signalling cascades via downstream effectors. LPA1 signalling has been implicated in important processes such as cell survival, proliferation, adhesion, migration, immune function, and myelination. This receptor can couple with the G proteins Gαi/o, Gαq/11, and Gα12/13. The Gαi/o subunit inhibits the enzyme adenylyl cyclase (AC) which catalyzes the production of the important secondary messenger 3',5'-cyclic AMP (cAMP) from adenosine triphosphate (ATP). Other downstream effectors of Gαi/o include the MAPK/ERK pathway, the PI3K/Akt pathway, and P13K/Rac signalling. The Gαq/11 subunit activates phospholipase C (PLC) which cleaves the membrane lipid phosphatidylinositol 4,5-bisphosphate (PIP2) into the secondary messengers inositol 1,4,5-trisphosphate (IP3) and diacylglycerol (DAG). IP3 diffuses through the cytoplasm to the ER and binds to the inositol 1,4,5-trisphosphate (Ins3P) receptor, releasing calcium from the endoplasmic reticulum into the cytoplasm. Both calcium and DAG activate the kinase activity of protein kinase C beta (PKC). Among many other functions, PKC activates NF-κB. This leads to increased antigen presentation and increased expression of pro-inflammatory cytokines, cell adhesion molecules, and chemotactic factors. The Gα12/13 subunit regulates cell motility and cytoskeletal remodelling by activating the Rho/ROCK and Rho/SRF pathways.

## Proteins
Gβ (GNB1, P62873); Ras; RAF; MEK; MAPK; Serum response factor (SRF, P11831); Gγ (GNG2, P59768); Rho-associated protein kinase 1 (ROCK1, Q13464); Inositol 1,4,5-trisphosphate receptor type 1 (ITPR1, Q14643); Lysophosphatidic acid receptor 2 (LPAR2, Q9HBW0); Adenylate cyclase type 1 (ADCY1, Q08828); RAC-alpha serine/threonine-protein kinase (AKT1, P31749); 1-phosphatidylinositol 4,5-bisphosphate phosphodiesterase beta-1 (PLCB1, Q9NQ66); PI3K; NF-κB; Rac; Rho; PLC; PKC; Gα; Gαi/o; Gαq/11; Gα12/13; Adenylyl cyclase

## Metabolites
1,2-diacyl-sn-glycerol; Adenosine triphosphate; Calcium; Guanosine diphosphate; Guanosine triphosphate; Inositol 1,4,5-trisphosphate; Lysophosphatidic acid; Pyrophosphate; Water; cAMP; phosphatidylinositol 4,5-bisphosphate

## Reactions and transport
1. Transport: Calcium [Endoplasmic Reticulum] => Calcium [Cytoplasm]; transporter: Inositol 1,4,5-trisphosphate receptor type 1 (ITPR1)
2. Adenosine triphosphate => cAMP + Pyrophosphate; catalysed by Adenylate cyclase type 1 (ADCY1); EC 4.6.1.1; in Cytoplasm
3. Gα_Guanosine diphosphate_Gβγ (Homo sapiens)_Lysophosphatidic acid receptor 2 (Homo sapiens) (LPAR2, GNB1, GNG2) => Guanosine triphosphate_Gα + Lysophosphatidic acid_Lysophosphatidic acid receptor 2 (Homo sapiens) (LPAR2) + Gβγ (GNB1, GNG2); in Cell Membrane
4. Water + phosphatidylinositol 4,5-bisphosphate => 1,2-diacyl-sn-glycerol + Inositol 1,4,5-trisphosphate; catalysed by 1-phosphatidylinositol 4,5-bisphosphate phosphodiesterase beta-1 (PLCB1); in Cell Membrane

## Regulation
[Guanosine triphosphate:Gαi/o] inhibits (-) Adenylyl cyclase
Ras activates (+) RAF
[Guanosine triphosphate:Gαi/o] activates (+) PI3K
[Guanosine triphosphate:Gαi/o] activates (+) Ras
MEK activates (+) MAPK
RAC-alpha serine/threonine-protein kinase (AKT1) activates (+) NF-κB
RAF activates (+) MEK
PI3K activates (+) RAC-alpha serine/threonine-protein kinase (AKT1)
[Guanosine triphosphate:Gα12/13] activates (+) Rho
PI3K activates (+) Rac
Rho activates (+) Serum response factor (SRF)
[Guanosine triphosphate:Gαq/11] activates (+) PLC
Rho activates (+) Rho-associated protein kinase 1 (ROCK1)
Calcium activates (+) PKC
1,2-Diacyl-sn-glycerol activates (+) PKC
Rho-associated protein kinase 1 (ROCK1) activates (+) NF-κB
PKC activates (+) NF-κB
Lysophosphatidic acid activates Gα + Guanosine diphosphate + Gβγ (Homo sapiens) + Lysophosphatidic acid receptor 2 (Homo sapiens)
Inositol 1,4,5-trisphosphate activates (+) Inositol 1,4,5-trisphosphate receptor type 1 (ITPR1)

## Linked pathways
Phospholipid Biosynthesis (SMP0000025) via Lysophosphatidic acid

## References
PMID 25593637, PMID 26594106, PMID 20055701, PMID 24643338, PMID 24482543, PMID 12853948, PMID 12690205, PMID 11118617

Pathway: Lysophosphatidic Acid LPA2 Signalling (SMP0063753, PW064743)